A compound

[Properties]
Formula: C2H5NO2
Exact mass: 75.0320
Mol weight: 75.07

[Reactions]
this compound + H2O + 2 Ferricytochrome c <=> Glyoxylate + Ammonia + 2 Ferrocytochrome c + 2 H+ (R00364, EC 1.4.2.1)
this compound + H2O + NAD+ <=> Glyoxylate + Ammonia + NADH + H+ (R00365, EC 1.4.1.1, 1.4.1.10)
this compound + H2O + Oxygen <=> Glyoxylate + Ammonia + Hydrogen peroxide (R00366, EC 1.4.3.19, 1.4.3.3)
S-Adenosyl-L-methionine + this compound <=> S-Adenosyl-L-homocysteine + Sarcosine (R00367, EC 2.1.1.156, 2.1.1.162)
N-(Carboxymethyl)-D-alanine + NAD+ + H2O <=> this compound + Pyruvate + NADH + H+ (R00368, EC 1.5.1.22)
L-Alanine + Glyoxylate <=> Pyruvate + this compound (R00369, EC 2.6.1.44, 2.6.1.-)
Acetyl-CoA + this compound <=> CoA + L-2-Amino-3-oxobutanoic acid (R00371, EC 2.3.1.29)
this compound + 2-Oxoglutarate <=> Glyoxylate + L-Glutamate (R00372, EC 2.6.1.4, 2.6.1.44)
this compound + Oxaloacetate <=> Glyoxylate + L-Aspartate (R00373, EC 2.6.1.35)
this compound + 2 Acceptor <=> Cyanide ion + CO2 + 2 Reduced acceptor + H+ (R00374, EC 1.4.99.5)
Acyl-CoA + this compound <=> CoA + N-Acylglycine (R00395, EC 2.3.1.13)
erythro-3-Hydroxy-Ls-aspartate <=> this compound + Glyoxylate (R00478, EC 4.1.3.14)
ATP + gamma-L-Glutamyl-L-cysteine + this compound <=> ADP + Orthophosphate + Glutathione (R00497, EC 6.3.2.3)
L-Arginine + this compound <=> L-Ornithine + Guanidinoacetate (R00565, EC 2.1.4.1)
L-Serine + Glyoxylate <=> Hydroxypyruvate + this compound (R00588, EC 2.6.1.45)
Sarcosine + H2O + Oxygen <=> this compound + Formaldehyde + Hydrogen peroxide (R00610, EC 1.5.3.1)
Sarcosine + Tetrahydrofolate + Electron-transferring flavoprotein <=> this compound + 5,10-Methylenetetrahydrofolate + Reduced electron-transferring flavoprotein (R00611, EC 1.5.8.3)
L-Methionine + Glyoxylate <=> 4-Methylthio-2-oxobutanoic acid + this compound (R00652, EC 2.6.1.73)
L-Threonine <=> this compound + Acetaldehyde (R00751, EC 4.1.2.48, 4.1.2.5)
Guanidinoacetate + H2O <=> this compound + Urea (R00775, EC 3.5.3.2)
Succinyl-CoA + this compound <=> 5-Aminolevulinate + CoA + CO2 (R00830, EC 2.3.1.37)
Cys-Gly + H2O <=> L-Cysteine + this compound (R00899, EC 3.4.11.1, 3.4.11.2)
5,10-Methylenetetrahydrofolate + this compound + H2O <=> Tetrahydrofolate + L-Serine (R00945, EC 2.1.2.1)
this compound + Tetrahydrofolate + NAD+ <=> 5,10-Methylenetetrahydrofolate + Ammonia + CO2 + NADH + H+ (R01221, EC 1.4.1.27)
Hippurate + H2O <=> Benzoate + this compound (R01424, EC 3.5.1.32)
Nicotinate + this compound + ATP <=> Nicotinurate + AMP + Diphosphate (R01723)
L-threo-3-Phenylserine <=> this compound + Benzaldehyde (R01766, EC 4.1.2.26)
L-Kynurenine + Glyoxylate <=> 4-(2-Aminophenyl)-2,4-dioxobutanoate + this compound (R01957, EC 2.6.1.63)
Benzoyl-CoA + this compound <=> CoA + Hippurate (R02452, EC 2.3.1.71)
N-Benzyloxycarbonylglycine + H2O <=> Benzyl alcohol + CO2 + this compound (R02551, EC 3.5.1.58)
5-Formiminotetrahydrofolate + this compound <=> Tetrahydrofolate + N-Formiminoglycine (R02729, EC 2.1.2.4)
Aromatic amino acid + Glyoxylate <=> Aromatic oxo acid + this compound (R03121, EC 2.6.1.60)
4-Trimethylammoniobutanal + this compound <=> (3S)-3-Hydroxy-N6,N6,N6-trimethyl-L-lysine (R03284, EC 4.1.2.-)
this compound + Lipoylprotein <=> [Protein]-S8-aminomethyldihydrolipoyllysine + CO2 (R03425, EC 1.4.4.2)
N-Feruloylglycine + H2O <=> Ferulate + this compound (R03579, EC 3.5.1.71)
ATP + this compound + tRNA(this compound) <=> AMP + Diphosphate + Glycyl-tRNA(this compound) (R03654, EC 6.1.1.14)
Choloyl-CoA + this compound <=> CoA + Glycocholate (R03718, EC 2.3.1.65)
Glutathione + [Glu(-Cys)]n-Gly <=> this compound + [Glu(-Cys)]n+1-Gly (R03956, EC 2.3.2.15)
Glycochenodeoxycholate + H2O <=> Chenodeoxycholate + this compound (R03975, EC 3.5.1.24)
ATP + 5-Phosphoribosylamine + this compound <=> ADP + Orthophosphate + 5'-Phosphoribosylglycinamide (R04144, EC 6.3.4.13)
Glycodeoxycholate + H2O <=> Deoxycholic acid + this compound (R04486, EC 3.5.1.24)
4-Hydroxyphenylacetyl-CoA + this compound <=> p-Hydroxyphenylacetylglycine + CoA (R04777, EC 2.3.1.-)
R-S-Cysteinylglycine + H2O <=> S-Substituted L-cysteine + this compound (R04951, EC 3.4.11.1, 3.4.11.2)
Leukotriene D4 + H2O <=> Leukotriene E4 + this compound (R05055, EC 2.3.2.-)
this compound + 2 Acceptor <=> Hydrogen cyanide + CO2 + 2 Reduced acceptor (R05704, EC 1.4.99.5)
Glycocholate + H2O <=> Cholic acid + this compound (R05835, EC 3.5.1.24)
Phenylacetyl-CoA + this compound <=> Phenylacetylglycine + CoA (R05841, EC 2.3.1.192)
L-Allothreonine <=> this compound + Acetaldehyde (R06171, EC 4.1.2.48, 4.1.2.49)
Acetyl phosphate + Ammonia + Thioredoxin disulfide + H2O <=> this compound + Orthophosphate + Thioredoxin (R07226, EC 1.21.4.2)
this compound + Oxygen <=> Iminoglycine + Hydrogen peroxide (R07463, EC 1.4.3.19)
D-Threonine <=> this compound + Acetaldehyde (R08195, EC 4.1.2.42)
D-Allothreonine <=> this compound + Acetaldehyde (R08196, EC 4.1.2.42)
Isonicotinic acid + this compound <=> Isonicotinylglycine (R08252)
tRNA containing 2-thiouridine + this compound + Folinic acid + Reduced acceptor <=> tRNA containing 5-carboxymethylaminomethyl-2-thiouridine + Tetrahydrofolate + Acceptor + H2O (R08701)
Chenodeoxycholoyl-CoA + this compound <=> Glycochenodeoxycholate + CoA (R08744, EC 2.3.1.65)
L-Serine + 5,6,7,8-Tetrahydromethanopterin <=> 5,10-Methylenetetrahydromethanopterin + this compound + H2O (R09099, EC 2.1.2.1)
threo-3-Hydroxy-D-aspartate <=> this compound + Glyoxylate (R09717, EC 4.1.3.41)
D-erythro-3-Hydroxyaspartate <=> this compound + Glyoxylate (R09718, EC 4.1.3.41)
2 S-Adenosyl-L-methionine + this compound <=> 2 S-Adenosyl-L-homocysteine + N,N-Dimethylglycine (R10060, EC 2.1.1.156)
3 S-Adenosyl-L-methionine + this compound <=> 3 S-Adenosyl-L-homocysteine + Betaine (R10062, EC 2.1.1.162)
4-Aminobutanoate + Glyoxylate <=> Succinate semialdehyde + this compound (R10179, EC 2.6.1.96)
NAD+ + this compound + [Protein]-L-cysteine <=> ADP-5-ethyl-4-methylthiazole-2-carboxylate + Nicotinamide + [Protein]-dehydroalanine + 3 H2O (R10685, EC 2.4.2.60)
(2-Amino-1-hydroxyethyl)phosphonate + Oxygen <=> this compound + Orthophosphate (R10722, EC 1.13.11.78)
(S)-Ureidoglycine + Glyoxylate <=> this compound + Oxalureate (R10908, EC 2.6.1.112)
ATP + gamma-L-Glutamyl-L-2-aminobutyrate + this compound <=> ADP + Orthophosphate + Ophthalmate (R10994, EC 6.3.2.3)
Dodecanoic acid + Malonyl-CoA + this compound <=> 4-Keto-2-undecylpyrroline + 2 H2O + 2 CO2 + CoA (R11664)
NAD+ + this compound + Hydrogen sulfide <=> Nicotinamide + ADP-5-ethyl-4-methylthiazole-2-carboxylate + 3 H2O (R12026, EC 2.4.2.59)
R-S-Cysteinylglycine + H2O <=> L-Cysteine-S-conjugate + this compound (R12514, EC 3.4.13.23)
L-Kynurenine + Glyoxylate <=> 4-Hydroxy-2-quinolinecarboxylic acid + this compound + H2O (R12692, EC 2.6.1.63)
3-Hydroxy-L-kynurenine + Glyoxylate <=> Xanthurenic acid + this compound + H2O (R12693, EC 2.6.1.63)
3-Hydroxy-L-kynurenine + Glyoxylate <=> 4-(2-Amino-3-hydroxyphenyl)-2,4-dioxobutanoate + this compound (R12694, EC 2.6.1.63)
ATP + this compound <=> Diphosphate + Glycyl-AMP (R12721, EC 6.2.1.66)
ATP + this compound + Peptidyl-carrier protein <=> AMP + Diphosphate + Glycyl-[peptidyl-carrier protein] (R12723, EC 6.2.1.66)
R-S-Glutathione + H2O <=> [Gamma-glutamyl-L-cysteine]-S-conjugate + this compound (R12941, EC 3.4.17.25)
Sarcosine + Tetrahydrofolate + Oxygen <=> this compound + 5,10-Methylenetetrahydrofolate + Hydrogen peroxide (R12967, EC 1.5.3.24)
Sarcosine + 2 Oxidized ferredoxin + H2O <=> this compound + Formaldehyde + 2 Reduced ferredoxin + 2 H+ (R13029, EC 1.5.7.3)
(3R)-3-[(Carboxylmethyl)amino]fatty acid + Acyl-carrier protein <=> trans-2,3-Dehydroacyl-[acyl-carrier protein] + this compound + H2O (R13038, EC 4.3.2.11)

[Pathways]
Primary bile acid biosynthesis (map00120)
Purine metabolism (map00230)
Glycine, serine and threonine metabolism (map00260)
Lysine degradation (map00310)
Phosphonate and phosphinate metabolism (map00440)
Cyanoamino acid metabolism (map00460)
D-Amino acid metabolism (map00470)
Glutathione metabolism (map00480)
Glyoxylate and dicarboxylate metabolism (map00630)
One carbon pool by folate (map00670)
Methane metabolism (map00680)
Thiamine metabolism (map00730)
Lipoic acid metabolism (map00785)
Porphyrin metabolism (map00860)
Aminoacyl-tRNA biosynthesis (map00970)
Biosynthesis of plant secondary metabolites (map01060)
Metabolic pathways (map01100)
Biosynthesis of secondary metabolites (map01110)
Microbial metabolism in diverse environments (map01120)
Carbon metabolism (map01200)
Biosynthesis of amino acids (map01230)
Biosynthesis of cofactors (map01240)
Vancomycin resistance (map01502)
ABC transporters (map02010)
Biofilm formation - Escherichia coli (map02026)
Neuroactive ligand-receptor interaction (map04080)
Neuroactive ligand signaling (map04082)
Synaptic vesicle cycle (map04721)
Protein digestion and absorption (map04974)
Mineral absorption (map04978)
Central carbon metabolism in cancer (map05230)

[Modules]
Formaldehyde assimilation, serine pathway (M00346)
Photorespiration (M00532)
Glycine cleavage system (M00621)
Heme biosynthesis, animals and fungi, glycine => heme (M00868)
Thiamine biosynthesis, prokaryotes, AIR (+ DXP/glycine) => TMP/TPP (M00895)
Thiamine biosynthesis, archaea, AIR (+ NAD+) => TMP/TPP (M00896)
Thiamine biosynthesis, plants, AIR (+ NAD+) => TMP/thiamine/TPP (M00897)
Thiamine biosynthesis, pyridoxal-5P => TMP/thiamine/TPP (M00898)
Betaine metabolism, animals, betaine => this compound (M00974)
Betaine degradation, bacteria, betaine => pyruvate (M00975)

[Networks]
Heme biosynthesis (nt06011)
Lipoic acid metabolism (nt06032)
Glycine, serine and arginine metabolism (nt06033)
Folate metabolism (nt06038)
Neuroactive ligand signaling (nt06544)

[Classification]
Compounds with biological roles > Peptides > Amino acids > Common amino acids
Compounds with biological roles > Hormones and transmitters > Neurotransmitters > Amino acids

The compound described above: Glycine
KEGG compound C00037
Also called: Aminoacetic acid; Gly

[Comment]
Same as: D00011

[Cross-references]
CAS: 56-40-6
PubChem: 3339
ChEBI: 15428
KNApSAcK: C00001361
PDB-CCD: GLY[PDBj]
J-GLOBAL: J1.163K
